Propranolol
Cavia porcellus, Comparative Toxicogenomics Database, MeSH D011433

Propranolol results in decreased activity of protein:
- ADRB1 (PMID 2437399)

Propranolol binds to protein:
- HTR1B (PMID 11888550)

Effects on cell and tissue processes:
- Propranolol results in increased negative regulation of heart rate, in Heart (PMID 25822712)
- Propranolol inhibits the reaction [Synephrine inhibits the reaction [Acetylcholine results in increased positive regulation of smooth muscle contraction]], in Trachea, Muscle, Smooth (PMID 19363516)
